GRAP (GRB2-related adaptor protein)
Signalling relations curated in SPIKE. Organism: Homo sapiens.

Interacts with: LAT (IP) [PMID 16713569]; HTT (IP) [PMID 16713569]; HCLS1 (IP) [PMID 16713569]; GSPT1 (IP) [PMID 16713569]; KIT (IP) [PMID 8647802, 16713569]; INPP5D [PMID 15456754]; INPPL1 [PMID 15456754]; EPOR (IP) [PMID 16713569]; FASLG (IP) [PMID 16713569]; SHC1 [PMID 8995379]; SOS1 (IP) [PMID 8995379, 16713569]